sep01212 in Staphylococcus epidermidis ATCC 12228
Subsystem of Genome-scale metabolic model of Staphylococcus epidermidis ATCC 12228 (BioModels MODEL2012220002), a genome-scale metabolic model of Staphylococcus epidermidis ATCC 12228. It holds 37 reactions and 21 genes.

reaction | equation | compartment | EC | gene rule | PMID
3-hydroxyacyl-[acyl-carrier-protein] dehydratase (n-C16:0) | R-3-hydroxypalmitoyl-[acyl-carrier protein] -> H2O + Trans-Hexadec-2-enoyl-[acyl-carrier protein] | cytosol | 2.3.1.-, 2.3.1.85, 2.3.1.86, 4.2.1.59, 4.2.1.61 | NP_765252.1 | -
3-hydroxyacyl-[acyl-carrier-protein] dehydratase (n-C18:0) | (R)-3-Hydroxyoctadecanoyl-[acyl-carrier protein] + H+ -> H2O + Trans-octadec-2-enoyl-[acyl-carrier protein] | cytosol | 2.3.1.-, 4.2.1.-, 4.2.1.61 | NP_765252.1 | -
3-oxoacyl-[acyl-carrier-protein] reductase (n-C10:0) | 3-Oxodecanoyl-[acyl-carrier protein] + H+ + NADPH <-> (R)-3-Hydroxydecanoyl-[acyl-carrier protein] + NADP+ | cytosol | 1.1.1.100, 2.3.1.-, 2.3.1.85, 2.3.1.86 | NP_763715.1 or NP_763879.1 or NP_764512.1 | -
3-hydroxyacyl-[acyl-carrier-protein] dehydratase (n-C10:0) | (R)-3-Hydroxydecanoyl-[acyl-carrier protein] + 2 H+ -> H2O + Trans-Dec-2-enoyl-[acyl-carrier protein] | cytosol | 2.3.1.-, 2.3.1.85, 2.3.1.86, 4.2.1.58, 4.2.1.59, 4.2.1.60, 4.2.1.61 | NP_765252.1 | -
3-oxoacyl-[acyl-carrier-protein] reductase (n-C12:0) | 3-Oxododecanoyl-[acyl-carrier protein] + NADPH <-> (R)-3-Hydroxydodecanoyl-[acyl-carrier protein] + NADP+ | cytosol | 1.1.1.100, 2.3.1.-, 2.3.1.85, 2.3.1.86 | NP_763715.1 or NP_763879.1 or NP_764512.1 | -
3-hydroxyacyl-[acyl-carrier-protein] dehydratase (n-C12:0) | (R)-3-Hydroxydodecanoyl-[acyl-carrier protein] + H+ -> H2O + Trans-Dodec-2-enoyl-[acyl-carrier protein] | cytosol | 2.3.1.-, 2.3.1.85, 2.3.1.86, 4.2.1.58, 4.2.1.59, 4.2.1.60, 4.2.1.61 | NP_765252.1 | -
3-oxoacyl-[acyl-carrier-protein] reductase (n-C16:1) | 3-oxo-cis-palm-9-eoyl-[acyl-carrier protein] + H+ + NADPH -> (R)-3-hydroxy-cis-palm-9-eoyl-[acyl-carrier protein] + NADP+ | cytosol | 1.1.1.100 | NP_763715.1 or NP_763879.1 or NP_764512.1 | -
3-hydroxyacyl-[acyl-carrier-protein] dehydratase (n-C16:1) | (R)-3-hydroxy-cis-palm-9-eoyl-[acyl-carrier protein] -> H2O + Trans-3-cis-9-palmitoleoyl-[acyl-carrier protein] | cytosol | 4.2.1.61 | NP_765252.1 | -
3-oxoacyl-[acyl-carrier-protein] reductase (n-C18:1) | 3-oxo-cis-vacc-11-enoyl-[acyl-carrier protein] + H+ + NADPH -> (R)-3-hydroxy-cis-vacc-11-enoyl-[acyl-carrier protein] + NADP+ | cytosol | 1.1.1.100 | NP_763715.1 or NP_763879.1 or NP_764512.1 | -
3-hydroxyacyl-[acyl-carrier-protein] dehydratase (n-C18:1) | (R)-3-hydroxy-cis-vacc-11-enoyl-[acyl-carrier protein] -> H2O + Trans-3-cis-11-vacceoyl-[acyl-carrier protein] | cytosol | 4.2.1.61 | NP_765252.1 | -
3-oxoacyl-[acyl-carrier-protein] reductase (n-C6:0) | 3-Oxohexanoyl-[acyl-carrier protein] + 582 H+ + NADPH <-> (R)-3-Hydroxyhexanoyl-[acyl-carrier protein] + NADP+ | cytosol | 1.1.1.100, 2.3.1.-, 2.3.1.85, 2.3.1.86 | NP_763715.1 or NP_763879.1 or NP_764512.1 | -
3-hydroxyacyl-[acyl-carrier-protein] dehydratase (n-C6:0) | (R)-3-Hydroxyhexanoyl-[acyl-carrier protein] -> H2O + Trans-Hex-2-enoyl-[acyl-carrier protein] + 582 H+ | cytosol | 2.3.1.-, 2.3.1.85, 2.3.1.86, 4.2.1.58, 4.2.1.59 | NP_765252.1 | -
3-oxoacyl-[acyl-carrier-protein] reductase (n-C8:0) | 3-Oxooctanoyl-[acyl-carrier protein] + H+ + NADPH <-> (R)-3-Hydroxyoctanoyl-[acyl-carrier protein] + NADP+ | cytosol | 1.1.1.100, 2.3.1.-, 2.3.1.85, 2.3.1.86 | NP_763715.1 or NP_763879.1 or NP_764512.1 | -
3-hydroxyacyl-[acyl-carrier-protein] dehydratase (n-C8:0) | (R)-3-Hydroxyoctanoyl-[acyl-carrier protein] -> H2O + Trans-Oct-2-enoyl-[acyl-carrier protein] | cytosol | 2.3.1.-, 2.3.1.85, 2.3.1.86, 4.2.1.58, 4.2.1.59, 4.2.1.61 | NP_765252.1 | -
Acetyl-CoA C-acetyltransferase | 2 Acetyl-CoA <-> Acetoacetyl-CoA + CoA | cytosol | 2.3.1.9 | NP_763901.1 or NP_765939.1 | -
Acetyl-CoA C-acyltransferase (butanoyl-CoA) (r) | Acetyl-CoA + Butanoyl-CoA <-> 3-Oxohexanoyl-CoA + CoA | cytosol | 2.3.1.16, 2.3.1.9 | NP_763901.1 or NP_765939.1 | -
Acetyl-CoA C-acyltransferase (hexanoyl-CoA) (r) | Acetyl-CoA + Hexanoyl-CoA (n-C6:0CoA) <-> 3-Oxooctanoyl-CoA + CoA | cytosol | 2.3.1.9 | NP_763901.1 | -
Acetyl-CoA C-acyltransferase (octanoyl-CoA) (r) | Acetyl-CoA + Octanoyl-CoA (n-C8:0CoA) <-> 3-Oxodecanoyl-CoA + CoA | cytosol | 2.3.1.16, 2.3.1.9 | NP_763901.1 | -
Acetyl-CoA C-acyltransferase (decanoyl-CoA) (r) | Acetyl-CoA + Decanoyl-CoA (n-C10:0CoA) <-> 3-Oxododecanoyl-CoA + CoA | cytosol | 2.3.1.9 | NP_763901.1 | -
Acetyl-CoA C-acyltransferase (dodecanoyl-CoA) (r) | Acetyl-CoA + Dodecanoyl-CoA (n-C12:0CoA) <-> 3-Oxotetradecanoyl-CoA + CoA | cytosol | 2.3.1.16, 2.3.1.9 | NP_763901.1 | -
Acetyl-CoA C-acyltransferase (tetradecanoyl-CoA) (r) | Acetyl-CoA + Tetradecanoyl-CoA (n-C14:0CoA) <-> 3-Oxohexadecanoyl-CoA + CoA | cytosol | 2.3.1.155, 2.3.1.16, 2.3.1.9 | NP_763901.1 | -
Acetyl-CoA carboxylase | Acetyl-CoA + ATP + Bicarbonate -> ADP + H+ + Malonyl-CoA + Phosphate | cytosol | 6.4.1.2 | (NP_764762.1 and NP_764763.1 and NP_764930.1 and NP_764931.1) or (NP_764762.1 and NP_764844.1 and NP_764930.1 and NP_764931.1) or (NP_764763.1 and NP_764843.1 and NP_764930.1 and NP_764931.1) or (NP_764843.1 and NP_764844.1 and NP_764930.1 and NP_764931.1) | -
B-ketoacyl synthetase (octadecanoate) | Acetyl-CoA + 23 H+ + 8 Malonyl-CoA + 16 NADPH -> 8 CO2 + 9 CoA + 7 H2O + 16 NADP+ + Octadecanoate (n-C18:0) | cytosol | 2.3.1.41 | (NP_763879.1 and NP_764267.1) or (NP_764232.1 and NP_764233.1) or (NP_763879.1 and NP_765252.1 and NP_863215.1) | -
B-ketoacyl synthetase (n-C18:1) | Acetyl-CoA + 22 H+ + 8 Malonyl-CoA + 15 NADPH -> 8 CO2 + 9 CoA + 7 H2O + 15 NADP+ + Octadecenoate (n-C18:1) | cytosol | - | (NP_763879.1 and NP_764267.1) or (NP_764232.1 and NP_764233.1) or (NP_763879.1 and NP_765252.1 and NP_863215.1) | -
B-ketoacyl synthetase (n-C14:0) | Acetyl-CoA + 17 H+ + 6 Malonyl-CoA + 12 NADPH -> 6 CO2 + 7 CoA + 5 H2O + 12 NADP+ + Tetradecanoate (n-C14:0) | cytosol | 2.3.1.41 | (NP_763879.1 and NP_764267.1) or (NP_764232.1 and NP_764233.1) or (NP_763879.1 and NP_765252.1 and NP_863215.1) | -
B-ketoacyl synthetase (n-C16:1) | Acetyl-CoA + 19 H+ + 7 Malonyl-CoA + 13 NADPH -> 7 CO2 + 8 CoA + 6 H2O + Hexadecenoate (n-C16:1) + 13 NADP+ | cytosol | - | (NP_763879.1 and NP_764267.1) or (NP_764232.1 and NP_764233.1) or (NP_763879.1 and NP_765252.1 and NP_863215.1) | -
B-ketoacyl synthetase (palmitate, n-C16:0) | Acetyl-CoA + 20 H+ + 7 Malonyl-CoA + 14 NADPH -> 7 CO2 + 8 CoA + 6 H2O + Hexadecanoate (n-C16:0) + 14 NADP+ | cytosol | 2.3.1.41, 2.3.1.85 | (NP_763879.1 and NP_764267.1) or (NP_764232.1 and NP_764233.1) or (NP_763879.1 and NP_765252.1 and NP_863215.1) | -
Malonyl-CoA-ACP transacylase | Acyl carrier protein + Malonyl-CoA + H+ <-> CoA + Malonyl-[acyl-carrier protein] | cytosol | 2.3.1.-, 2.3.1.0, 2.3.1.39, 2.3.1.85, 2.3.1.86 | NP_764460.1 or NP_764462.1 | -
Beta-ketoacyl-ACP synthase | Acetyl-ACP + 2 H+ + Malonyl-[acyl-carrier protein] -> Acyl carrier protein + Acetoacetyl-ACP + CO2 | cytosol | 2.3.1.-, 2.3.1.179, 2.3.1.180, 2.3.1.41, 2.3.1.85, 2.3.1.86 | NP_764232.1 and NP_764233.1 | -
Acetyl-CoA ACP transacylase | Acyl carrier protein + Acetyl-CoA <-> Acetyl-ACP + CoA | cytosol | 2.3.1.-, 2.3.1.179, 2.3.1.180, 2.3.1.38, 2.3.1.41, 2.3.1.85, 2.3.1.86 | NP_764232.1 or NP_764462.1 | -
3-oxoacyl-[acyl-carrier-protein] reductase (n-C4:0) | Acetoacetyl-ACP + 580 H+ + NADPH <-> (3R)-3-Hydroxyacyl-[acyl-carrier protein] + NADP+ | cytosol | 1.1.1.100 | NP_763715.1 or NP_763879.1 or NP_764512.1 | -
3-hydroxyacyl-[acyl-carrier-protein] dehydratase (n-C4:0) | (3R)-3-Hydroxyacyl-[acyl-carrier protein] -> But-2-enoyl-[acyl-carrier protein] + H2O | cytosol | 4.2.1.58 | NP_765252.1 | -
Beta-ketoacyl-ACP synthase (2) | Acetyl-CoA + 2 H+ + Malonyl-[acyl-carrier protein] -> Acetoacetyl-ACP + CO2 + CoA | cytosol | 2.3.1.180 | NP_764232.1 and NP_764233.1 | -
3-hydroxy-myristoyl-ACP synthesis | Dodecanoyl-ACP (n-C12:0ACP) + Malonyl-[acyl-carrier protein] + NADPH -> (R)-3-Hydroxytetradecanoyl-[acyl-carrier protein] + Acyl carrier protein + CO2 + NADP+ | cytosol | - | (NP_764232.1 and NP_764233.1 and NP_764461.1) or (NP_764232.1 and NP_764233.1 and NP_765587.1) or (NP_764232.1 and NP_764233.1 and NP_765780.1) | -
3-hydroxyacyl-[acyl-carrier-protein] dehydratase (n-C14:0) | (R)-3-Hydroxytetradecanoyl-[acyl-carrier protein] + 582 H+ -> H2O + Trans-Tetradec-2-enoyl-[acyl-carrier protein] | cytosol | 2.3.1.-, 2.3.1.85, 2.3.1.86, 4.2.1.59, 4.2.1.61 | NP_765252.1 | -
Malonyl-ACP decarboxylase | Malonyl-[acyl-carrier protein] -> Acetyl-ACP + CO2 | cytosol | 2.3.1.-, 4.1.1.87 | NP_764233.1 | -
3-Oxo-glutaryl-[ACP] methyl ester dehydratase | 3-Hydroxyglutaryl-[acyl-carrier protein] methyl ester -> Enoylglutaryl-[acyl-carrier protein] methyl ester + H2O | cytosol | 4.2.1.59 | NP_765252.1 | -

Genes: NP_765252.1, NP_763715.1, NP_763879.1, NP_764512.1, NP_763901.1, NP_765939.1, NP_764762.1, NP_764763.1, NP_764930.1, NP_764931.1, NP_764844.1, NP_764843.1, NP_764232.1, NP_764462.1, NP_764267.1, NP_764233.1, NP_863215.1, NP_764461.1, NP_765587.1, NP_765780.1, NP_764460.1